Enzyme: Deleted entry
EC 3.4.99.21
Class: Hydrolases > Acting on peptide bonds (peptidases) > Endopeptidases of unknown catalytic mechanism (sub-subclass is currently empty)

[Comment]
- Deleted entry: solanain. Now considered EC 3.4.21.25, cucumisin

[History]
- EC 3.4.99.21 created 1972, deleted 1992
